Candidate Homo sapiens genes, from OCR of the figure and alias matching: PIK3R6, PIK3CD, PIK3R3, TNFRSF1A, ICAM1, TNF, PRKD3, PIK3CB, PIK3CA, PRKCA, PIK3R4, RB1, PIK3R5, PRKCZ, PRKCD, PRKCG, PRKCE, PIK3CG, PRKCI, PRKCB, PRKCH, PRKCQ, SART3

Caption: Summary of proposed mechanism of inhibition of inflammatory Src signaling by local anesthetics. Local anesthetics (LA) inhibit recruitment of p85 regulatory subunit (p85) of phospha-tidyl-inositide-3 kinase (PI3K) to tumor necrosis factor-α (TNFα) receptor 1 (TNF-R1), thus preventing PI3K activation and subsequent signaling involving phosphorylation/activation of Akt, endothelial nitric oxide synthase (eNOS), nitric oxide (NO) generation, and Src activation. Inhibition of Src-dependent intercellular adhesion molecule-1 (ICAM-1) phosphorylation blocks the increase in neutrophil binding, and the inhibition of direct and indirect (via the phosphorylation of caveolin-1) Src-dependent destabilization of adherens junctions attenuates endothelial barrier disruption and hyperpermeability. An alternative pathway (gray arrows) leading to Src activation might involve protein kinase C (PKC), nicotinamide adenine dinucleotide phosphate-oxidase (NOX), and the generation of superoxide anions (O2−).
Paper: Endothelial Barrier Protection by Local Anesthetics: Ropivacaine and Lidocaine Block Tumor Necrosis Factor-α–induced Endothelial Cell Src Activation. Tobias Piegeler, et al. Anesthesiology. 2014 Jun;120(6):1414-1428. PMC4284094, F8
Pathway figure: Summary of proposed mechanism of inhibition of inflammatory Src signaling by local anesthetics
